Curated chemical-gene interactions, Comparative Toxicogenomics Database (part 2 of 37)
Organism: Homo sapiens

- NR1D2, NR1I3, NSRP1, NT5C3A, NTAQ1, NUDCD1, NUP58, NUP88, OAS1, OASL, OBI1, OIP5, OLAH, ORC6, OSER1, OSER1-DT, OSGEPL1, OTUD1, OTUD3, OXCT1, OXNAD1, OXT, PACC1, PACSIN3, PAPSS1, PAQR3, PAX8-AS1, PAXIP1-DT, PCGF1, PELI2, PELI3, PEX1, PFDN2, PFKM, PHF1, PHYHIPL, PIGA, PIGY, PIM2, PIP4P2, PITHD1, PITPNA-AS1, PJA1, PLAA, PLCXD1, PLD6, PLEK2, PLEKHA3, PLEKHA8P1, PLEKHB2, PLK3, PLOD1, PMS1, PNPT1, POC1B, POC5, POLB, POLG2, POLR1E, POLR3F, POR, PPAT, PPIP5K1, PPP1R15A, PPP1R15B, PPP1R26, PPT1, PPTC7, PRCP, PRELID2, PRELID3B, PREPL, PRG4, PRIM1, PRKACB, PRKAG2-AS1, PRKD1, PRKDC, PRKRA, PRPF4, PRPS2, PRR34-AS1, PRRX2, PSIP1, PSME4, PSMG3, PTK7, PTPN12, PTPN13, PTTG1, PUS3, QNG1, RAB11FIP2, RAB12, RAB24, RAB28, RAB33B, RACGAP1, RAD17, RANBP2, RANBP6, RANBP9, RB1CC1, RBBP5, RBM18, RCBTB1, RDH12, RECQL, RELL2, RFC2, RFC4, RMI1, RMI2, RND1, RNF181, RNF20, RNF6, RPA3, RPAIN, RPF2, RPGR, RPIA, RPL39L, RPLP2, RPS6KA5, RPS6KB1, RPS6KC1, RSAD1, RSAD2, RSBN1, RSPH3, RTN3, RTP3, SAAL1, SAMTOR, SASS6, SBF2-AS1, SCAND3, SDHAF1, SDHB, SECTM1, SELENOK, SELENOM, SENP5, SERTAD2, SETD3, SF3B2, SGK2, SGTB, SHF (PMID 29154799)
- SHPRH, SIK3, SIVA1, SLAIN1, SLC13A5, SLC25A25, SLC25A26, SLC25A36, SLC25A40, SLC27A1, SLC27A5, SLC30A3, SLC39A6, SLC4A1AP, SLC50A1, SLC51B, SLC67A2, SLC6A12, SMARCD3, SMC2, SMIM24, SMIM3, SNHG1, SNHG21, SNHG32, SNORD114-3, SNRK, SNRNP48, SNTA1, SNTB1, SNX27, SPAG9, SPART, SPATA7, SPATC1L, SPDL1, SPESP1, SPIN4, SPMIP4, SPTY2D1, SRP54, SS18L1, SSBP2, SSX2IP, ST3GAL4, ST3GAL6, ST6GALNAC4, STAM, STAMBPL1, STARD3, STK39, STOX2, STRBP, STYXL1, SUCO, SUDS3, SUMO1, SWI5, SYNGR3, SYP, TAF1A, TAF1A-AS1, TAF3, TAF5, TAGLN3, TATDN3, TAX1BP1, TBC1D15, TBPL1, TENT4B, TEX30, THAP11, THAP5, THAP6, THAP9-AS1, THYN1, TIMM29, TIMM50, TIMM9, TIMP4, TKT, TM2D3, TMEM116, TMEM135, TMEM14B, TMEM161B, TMEM209, TMEM245, TMEM25, TMEM33, TMEM41B, TMEM44-AS1, TMEM74, TMEM9, TMIE, TMPO, TMSB15A, TMSB15B, TOGARAM1, TOMM7, TOR3A, TOX3, TPD52, TPRKB, TRAPPC6A, TRIM2, TRIM23, TRIM52-AS1, TRIT1, TRMT112, TRMT13, TRPC1, TSEN2, TSEN54, TSPYL4, TTC32, TTC5, TTC7B, TTC8, TTI2, TUBA4B, TUBD1, TUBE1, TUFT1, TULP3, TXLNG, TXNDC12, TYW2, TYW5, UBE2M, UBE2T, UBE4A, UBLCP1, UBXN1, UCP2, UFM1, UHRF2, UPB1, URB1-DT, USH1C, USP38, USP54, UVRAG, VAMP4, VCAM1, VCF1, VLDLR-AS1, VPS26C, VPS54, VRK1 (PMID 29154799)
- WDCP, WDR31, WDR41, WDR53, WDR54, WDR7, WHR1, WRAP73, WRN, WSB1, XDH, XPOT, ATP23, YAE1, YIPF1, YIPF4, YPEL4, YRDC, ZBTB10, ZBTB16, ZBTB21, ZBTB41, ZCCHC17, ZEB1-AS1, ZFAND1, ZFAND2A, ZFP57, ZFYVE16, ZFYVE19, ZNF184, ZNF222, ZNF232, ZNF267, ZNF280C, ZNF354A, ZNF367, ZNF420, ZNF438, ZNF473, ZNF507, ZNF586, ZNF655, ZNF667, ZNF667-AS1, ZNF711, ZNF77, ZNF770, ZNHIT6, ZPR1, ZRANB1, ZSCAN16 (PMID 29154799)
- ABAT, ABCG1, ABHD15, ABHD3, ABHD6, ABTB1, ACHE, ACP3, ADAM12, ADD2, ADGRB2, ADGRL1, AFAP1L1, AGRN, AIF1L, AKAP12, ANG, ANKDD1A, ANKHD1, ANKMY2, ANKRD6, ANO5, ANXA2, ANXA2P1, ANXA2P3, APLP2, ARF5, ARHGAP26, ARL6IP5, ARPC5, ARSK, ASMTL, ASTN2, ASXL3, ATOSB, ATP1B3, ATP2B4, ATP5MG, ATP6V0E1, ATP7A, ATP8B3, ATXN1, B4GALT4, B4GALT5, BAALC, BAG3, BATF3, BBS9, BBX, BCL11A, BCL2, BCL2L1, BEND6, BEX5, BICDL1, BLVRB, BMP8B, BUB1, C12orf75, C1orf115, C3orf70, C8orf48, CACNA1G, CACNB4, CALCA, CALCB, CALCRL, CALM1, CALM2, CALM3, CAMK2G, CAMK2N1, CAMK2N2, CARD10, CAST, CAVIN1, CCDC177, CCNA1, CCND1, CCNYL1, CD302, CD47, CD63, CD83, CD9, CD99, CDC42EP5, CDH11, CDKL2, CDKN2A, CDON, CEBPA, CELF5, CEP112, CEP126, CFAP69, CFAP91, CFD, CGNL1, CHPT1, CHST1, CHST15, CIB1, CIMAP3, CLMN, CLN8, CLYBL, CNIH1, CNIH4, CNTNAP2, COL2A1, COL6A2, COPB2, CORO1C, CORO2A, CORO2B, COX14, CPED1, CPNE3, CPVL, CRB1, CREG1, CRYBG1, CRYM, CRYZ, CTHRC1, CTSV, CWH43, CXXC4, CYFIP2, CYLD, CYP2R1, CYP2U1, CYRIA, CYRIB, CYSTM1, DAAM1, DACT3, DCAF5, DCAF6, DCPH1, DDIT4L, DHRS7B, DKK3, DLX2, DNAJB5, DNAJC1, DSG2, DTNA, DTNBP1 (PMID 19101580)
- DUSP3, EBF3, ECI2, EDEM2, EDIL3, EDNRB, EFHD1, EFR3A, EHD1, EHD4, EIF4EBP3, ELAVL1, ELL2, EML3, EPOR, EPS8, ERBB3, ERC1, ERMP1, ESD, ETS1, F2RL1, FADS3, FAH, FAM114A1, FAM131B, FAM171B, FAM184A, FAM229B, FAM241A, FAM89B, FAR1, FBXO2, FBXO25, FBXO9, FDFT1, FEZ1, FGFR3, FKBP1B, FKSG49, FLOT1, FNDC3B, FOXO1, FREM2, FRZB, FXYD1, GAB2, GABARAPL1, GABARAPL3, GADD45A, GALE, GALNT16, GAP43, GAS2, GATM, GDPD1, GFPT2, GIT2, GLB1L2, GLI1, GLI2, GLT8D2, GLTP, GLTPP1, GM2A, GMPR, GNG12, GOLGA1, GOLGA2, GOLGA8IP, GPC4, GPM6A, GPR37, GPRASP1, GPX3, GRHL1, GRN, GSN, GTF2A1L, GUCY1B1, GUSB, GYG2, HBP1, HCFC1R1, HEBP1, HEBP2, HECA, HECTD3, HEXB, HLA-A, HLA-B, HLA-C, HLA-DPB1, HLA-E, HLA-F, HLA-G, HOXD10, HOXD13, HS3ST3A1, HSD17B8, HTR4, HYCC1, IFI30, IFNAR2, IFT22, IGF2BP2, IGF2R, IGFBP2, IGLON5, IGSF1, IGSF8, IL10RB, IMPA2, INHBA, ISCA2, ISYNA1, ITGA2, ITPR3, JAG2, JAZF1, KCNMB4, KCNS3, KDELR2, KDM1B, KHDC1, KHDC1L, KIAA0513, KIAA0930, KIF21B, KIFC2, KIT, KITLG, KLB, KLF9, KLHL26, KLHL29, KLHL5, KLHL8, LACTB, LAMC1, LAMP3, LDAF1, LGALS1, LGALS3, LGALS8, LHFPL6, LIG4, LINC00205, LINC00467, LIPA (PMID 19101580)
- LMBR1, LMBRD1, LMLN, LNP1, LOX, LPAR1, LRATD1, LRCH2, LRIG1, LRP10, LUM, LY75, MAN2B1, MAP3K21, MAPKAPK3, MAPT, MARCHF9, MDH1, MEF2C, MELTF, MERTK, METRN, MFSD1, MIA3, MICB, MICU1, MITF, MLF1, MLLT3, MMP17, MMUT, MORC4, MRC2, MREG, MRPL57, MSX2, MT1F, MT2A, MTARC2, MTFR1, MYADM, MYBL1, MYO10, MYO1D, MYO6, NABP1, NAGS, NAT1, NCAM1, NCOA3, NDRG1, NDRG2, NDUFA1, NEAT1, NECAB1, NEDD4L, NEGR1, NELL1, NELL2, NIBAN1, NID2, NLRP1, NMRK1, NPAS1, NPC2, NPTN, NPTX2, NR2E1, NRG1, NRGN, NRIP3, NTN4, NTS, NUDT7, NXN, OBSL1, OCLN, OSBPL10, OSBPL3, OSBPL6, OSBPL8, OSTF1, PACRG, PAG1, PAIP2B, PALLD, PALM2AKAP2, PAPSS2, PAQR5, PCDH10, PCDH17, PCDH20, PCNX1, PCNX2, PCSK1N, PCYOX1, PCYOX1L, PDE4A, PDGFC, PDIA5, PEG10, PEG3, PEG3-AS1, PGPEP1, PHKB, PIGF, PIK3CD, PIM1, PIN4, PLAAT3, PLAG1, PLAGL1, PLCD1, PLEKHA1, PLEKHA5, PLEKHH2, PLS1, PMEL, PNP, PNPLA8, POMZP3, POP5, POU4F1, PPARA, PPIC, PPM1A, PPM1J, PPM1K, PPP2R2D, PPP2R5A, PRAF2, PRKAA2, PRKAG2, PRKAR2B, PRKCA, PRKD2, PRNP, PROSER2, PRSS23, PRSS35, PRXL2A, PTCH1, PTGR1, PTPN3, PTPRF, PXYLP1, PYGL, QSOX1, RAB11FIP5, RAB15 (PMID 19101580)
- RAB20, RAB23, RAB29, RAB3B, RAB3IP, RAB6B, RAI2, RALGPS2, RAP1A, RASAL2, RASSF2, RCAN3, RCCD1, RECK, REEP6, REL, RETREG1, REXO2, RHOQ, RHOQP2, RIIAD1, RIT2, RNF182, RNF185, RNF213, RPS15A, RPS15AP11, RPS15AP12, RPS15AP17, RPS15AP19, RPS15AP24, RPS27L, RRAGA, RRAGD, RRAS, RRBP1, RRM2B, RUNDC3B, S100A11, S100A11P1, SAP30L, SASH1, SCML1, SCN2A, SCN7A, SCN9A, SCPEP1, SDCBP, SDK1, SEL1L, SEL1L3, SEMA4F, SEMA6A, SERPINI1, SH2B3, SH3BGRL3, SH3BP5, SH3KBP1, SHROOM2, SHTN1, SIAE, SIDT2, SIX1, SKAP2, SLC17A5, SLC1A1, SLC25A30, SLC2A12, SLC2A13, SLC39A9, SLC46A3, SLC7A10, SLC8A1, SLC9A3, SLCO3A1, SLITRK5, SMARCA2, SNCA, SNX3, SOBP, SORBS1, SORL1, SPA17, SPAG6, SPINK2, SQOR, SRGAP2C, SRPK2, SRR, ST3GAL5, STAT2, STAT3, STEAP1, STK17A, STON1, STON1-GTF2A1L, STX4, STX7, SUSD4, SVIL, SYN2, SYTL4, TAFA5, TCEAL9, TCF7L1, TDRD7, TENM2, TENT5A, TEX15, TGFB1, THEMIS2, THSD4, THSD7A, TLCD4, TLE2, TMC6, TMCC3, TMEFF2, TMEM107, TMEM130, TMEM191A, TMEM254, TMEM255A, TMEM50B, TMTC1, TMTC3, TNC, TNFAIP8, TNFRSF11A, TNIK, TP53I13, TPP1, TRAK2, TRIM7, TRNP1, TSHZ2, TSPAN18, TSPAN33, TSPAN4, TSPAN5, TTC9, TXNDC16, UBASH3B, UGGT2, UGT8, ULBP2, UPP1, USP14, USP15, USP25 (PMID 19101580)
- VAT1, VAT1L, VEZT, VGF, VOPP1, VSNL1, WDFY1, WDR19, WIPF3, WWP1, YBX2, YPEL5, ZBTB46, ZCCHC24, ZDHHC2, ZDHHC23, ZDHHC7, ZIM2, ZMAT3, ZNF204P, ZNF365, ZNF467 (PMID 19101580)
- A1BG, A2M, ABCB5, ABCC3, ACAP2, ACOT12, ACOX2, ACOXL, ACSL5, ADAM18, ADAMTSL1, ADGRG2, ADH1B, AGBL1, AGPAT5, AGTR1, ALDH1A2, ALKBH2, ALPK1, AMDHD2, AMN1, ANKRD29, ANKRD37, ANKRD50, ANKRD55, ANKS1B, AP1S1, AP1S2, AP5S1, APLN, APLNR, APOA2, APOA4, AQP3, AQP4, ARFGEF3, ARHGAP15, ARHGAP30, ARHGAP36, ARHGAP5-AS1, ARHGAP8, ARL14, ARL4A, ARMCX3, ARSJ, ASB2, ASNS, ATP11A, ATP1B1, ATP1B2, ATP2B1-AS1, ATP8A2, ATP8B4, AUTS2, AVPR1A, B3GALT1, BAIAP2, BANCR, BANK1, BCAS1, BHLHE22, BIN2, BRDT, BROX, BRWD3, BTNL9, C11orf71, C14orf119, C1QTNF2, C1R, C22orf42, C5orf58, CA5B, CACNA1D, CALCR, CALHM6, CALU, CAMTA2, CAPN5, CARS1, CAVIN3, CBR3, CCDC39, CCDC93, CCL20, CCNB3, CCR7, CCSER2, CD164, CD3D, CD52, CD69, CDC42EP3, CDH9, CELF3, CEND1, CEP63, CES1, CFAP299, CFAP45, CGREF1, CH25H, CHD9, CHML, CHMP1B, CHPF, CHST13, CITED2, CLEC4E, CLK3, CLPB, CNPY2, COLEC11, COMT, CPA4, CPQ, CSHL1, CSPG5, CSRNP1, CST11, CST3, CTCFL, CTH, CTIF, CYP2J2, CYS1, DAD1, DDI2, DDX43, DENND1C, DGAT1, DHRS11, DHX58, DISP2, DLGAP1-AS2, DMRTA2, DNMT3A, DOCK10, DOCK8-AS1, DOK4, DUSP6, DUSP8, EBF2, ECSCR, EEFSEC, EFHB, EGFL6, EHF, EID3, ELAPOR1 (PMID 28001369)
- ELOVL2-AS1, ENO1-AS1, ENTPD1, ENTPD2, ENTREP1, EPHA8, ERLIN2, ERVH-6, ETNK2, ETV3, EVI5L, ZBED11, FAM201A, FAM218A, FAM50A, FBXL14, FBXO32, FBXW2, FCHSD1, FDXACB1, FES, FGB, FGF14, FGFR4, FHIT, FLYWCH1, FOSL2, FRA10AC1, FRMD4A, FTCD, FXYD7, GABBR1, GABRD, GABRQ, GARIN5A, GBA3, GCNA, GDPD5, GEMIN8, GET1, GGACT, GIP, GLUL, GNG7, GOSR2, GPATCH2, GPR50, GPR87, GPSM3, GRID1, GRM8, GRP, GRPR, GUCY1A2, GUF1, GULP1, H1-2, H2AC11, H2AC17, H2AC18, H2AC19, H2AC6, H2AC8, H2BC10, H2BC12, H2BC12L, H2BC21, H2BC4, H2BC5, H2BC7, H2BC8, H2BC9, H3C4, HBA2, HBE1, HBQ1, HCN1, HENMT1, HLA-DMB, HLA-DOA, HLA-DRA, HLA-F-AS1, HLF, HLTF, HMGCLL1, HOXB2, HOXC6, HS3ST6, HSD11B1, HSPA12B, IFFO2, IFRD1, IGHMBP2, IL13RA1, IL1A, IL1R2, ILRUN, IMMP1L, INPP1, INVS, IQCH, IQUB, IREB2, IRF4, ISL2, ITGB1BP1, JMJD1C-AS1, JRKL, KATNBL1, KBTBD3, KCNE3, KCNH5, KCNJ2, KCNK9, KCNQ3, KCNQ5, KDR, KHDRBS1, KIAA0319, KLC3, KLF2, KLF3, KLF7, KPTN, KRAS, KRTAP2-3, LARGE2, LEKR1, LGI1, LHFPL4, LINC00052, LINC00310, LINC00667, LINC00963, LINC01234, LINC01465, LINC02901, LINC02961, LIPE-AS1, LIPH, LITATS1, LMNA, LPP, PLPPR1, LZTS3, MAB21L1, MAEL, MAFG, MAFK, MAGEA11 (PMID 28001369)
- MAGEA12, MALAT1, MAOB, MAP3K14, MAPK8IP1, MAPK8IP2, MIGA1, MIR100HG, MIR137HG, MIR670HG, MIR7-3HG, MMAA, MMP10, MMP20, MMRN2, MSC-AS1, MYEOV, NASP, NBEAL1, MT-ND4, NDUFB7, NEBL-AS1, NFATC1, NFKBIZ, NFYA, NIPAL2, NKAPL, NKD2, NOL4, NOS2, NPC1, NR2C1, NR2F1-AS1, NRAV, NRN1, NTN1, OLIG2, OR52K3P, ORM1, ORM2, OSR2, P3H1, PABIR2, PACS2, PADI3, PAEP, PAGE4, PAH, PARP16, PAX5, PBX2, PCAT6, PDE2A, PDE8B, PDK3, PDP1, PDZRN4, PECR, PHACTR2, PIK3AP1, PKIG, PLEKHA6, PLPPR2, PML, POC1B-GALNT4, POLR1F, POU3F2, PPA2, PPFIBP1, PPP1R12C, PPP1R21, PRAME, PREB, PRF1, PRPH, PRUNE2, PTGDS, PTGS1, PTPRN, PUM3, PYROXD1, QPCT, RAB30-DT, RAB37, RAB3A, RAB7B, RAB29, RADIL, RALGAPA1, RAP2B, RASA3, RASL10A, RBFA, RBFOX3, REPS2, REV3L, RFESD, RGS3, RGS9, RHBDF1, RHOC, RITA1, RLBP1, RNA45SN4, RNASE1, RNF32-DT, RNMT, ROCK2, ROPN1L, RPL32P3, RPRD1A, RRP9, RTL5, RTN4, RUNDC3A, SAV1, SCARA5, SCARB1, SCGN, SERPINA5, SERPINB2, SERPINB5, SERPINE2, SEZ6L, SH2D3C, SH3TC1, SHC1, SLC13A3, SLC20A1, SLC25A48, SLC28A2, SLC35F3, SLC35F5, SLC38A9, SLC47A1, SLC60A1, SLC71A3P, SLC9A1, SLITRK2, SMG1, SMIM10L2B, SMIM43, SMIM7, SMYD1, SNAPC1, SNHG19, SNHG9, SNPH, SNX30, SNX8 (PMID 28001369)
- SOX4, SP100, SPANXC, SPANXD, SPATA31A1, SPATA6L, SPMIP6, SPRY1, SPRY4, SPTAN1, SPTSSA, SRGN, SRSF3, ST8SIA5, ST8SIA6-AS1, STK32A, STMN4, SUN1, SUN3, SV2B, SVOP, SYAP1, SYNPO2L, SYTL3, TAF13, TBC1D16, TCF15, TCIM, TCIRG1, TDO2, TDRD12, TEX11, TFE3, TGIF1, TLR4, TM4SF1, TMC4, TMED7, TMEM120A, TMEM177, TMEM59L, TMEM71, TMT1B, TNF, TNFRSF1B, TOR1B, TP53I11, TPK1, TRAPPC3, TRG-AS1, TRPM8, TSC22D2, TSGA10, TSPAN15, TSPEAR-AS2, TTC9B, TUBB4B, TWIST2, TXNIP, TXNRD2, TYW3, UGCG, ULK4, UNC93A, UPK1B, USP18, USP53, VEPH1, VPS50, VPS8, VTI1A, WEE1, WNT11, WT1, XPNPEP1, YWHAH, ZBTB5, ZEB2, ZGRF1, ZNF674-AS1, ZXDC (PMID 28001369)
- ABCC6, ACAD11, ACVR1C, ADAMTS5, ADARB1, ADCY1, AHI1, ANKEF1, ANKLE1, ANKRD36B, ANKRD46, ANTXR1, ANTXR2, APAF1, APOBEC3G, APPBP2, AREG, ARHGAP22, ARL6, ARNT2, ARRDC3, ARSL, ASAP2, ATCAY, ATF7IP2, ATP1A2, ATP7B, ATP8A1, B3GAT2, BACH2, BAIAP2-DT, BCDIN3D, BEND7, BOC, BORCS8-MEF2B, C14orf132, C1RL, C2CD2, C8orf44, CACYBP, CAMTA1, CASP6, CBLB, CBX7, CCDC110, CCDC126, CD1D, CDH23, CELSR2, CENPVL1, CEP104, CFAP263, CHRNA3, CLGN, CMTM7, CNKSR2, CNKSR3, CNNM4, COL4A3, COL4A4, COL6A1, CR1, CRYGS, CTBP2, CUTALP, CXCL1, CXCL2, CXCL8, CXCR4, CYTH1, DACH1, DCAF4L1, DENND1B, DGKI, DHFR2, DHRS3, DIP2C, DISC1, DIXDC1, DKK2, DLST, DMXL2, DOCK11, DOCK2, DORIP1, DPY19L2P2, DUBR, ECRG4, EFCAB7, EHHADH, ELOVL6, EOLA1, EPHA4, EPPK1, ERCC4, EVI5, F2R, FA2H, FAHD2CP, FAM135A, FAM169A, FAM53A, FBXL4, FBXO43, FGF8, FKBP4, FKBP9, FLI1, FLRT2, FMN2, FMO4, FRMD4B, FUT9, FXYD3, FYTTD1, GABRA1, GALNTL5, GAS1, GDAP1L1, GEM, GKAP1, GLCE, GLI3, GOLGA8A, GOLGA8B, GOLGA8S, GPAT3, GPR137C, GPR161, GRAMD4, GRM1, GSAP, GUCY2C, HCP5, HELQ, HERPUD2, HES2, HHEX, HPS1, HPSE2, HS3ST2, HTR2C, IAH1, IER5L, IFIT1, IFITM3, IGDCC3, IGF2, IGFBP5, IKZF1 (PMID 24935251)
- IKZF2, IL15, IL20RB, IL6R, INF2, INSR, INSYN2B, IP6K3, IRAK3, ITM2C, ITPRIPL2, JAKMIP2, KALRN, KBTBD11, KCNQ4, KCNT2, KHDRBS3, KIF3A, KLHL13, KLHL24, KRCC1, L3MBTL3, LARP7, CERS6, LBH, LCA5, LINC00312, LINC00342, LINC00622, LINC00992, LINC01003, LINC01128, LONRF2, LRCH3, LRP12, LRRC34, LRRC58, LRRC69, LRRC8E, LURAP1L, MAGEL2, MAML2, MAML3, MAP2K6, MBLAC2, MBNL2, MBP, MCHR1, MDGA2, MEIS3P1, MGAT4A, MICU3, MID1, MIPEPP3, MIR4435-2HG, MKX, MLKL, MLLT10, MRAP2, MRPL16, MRPS14, MTR, MTSS1, MUC19, MYCL, NAPEPLD, NAT2, NAV1, NBPF10, NBPF3, NFE2L2, NHS, NMT2, NOL4L, PNP, NPY5R, NR0B1, NR5A2, NSUN7, NT5E, NUAK1, OXCT2, PACSIN1, PAQR8, PAQR9, PCDH11Y, PCK1, PCOLCE2, PDE10A, PDGFA, PEX11A, PF4V1, PGAP4, PIERCE2, PIK3R1, PLA2R1, PLCH1, PLEKHM3, PLGLB2, PLLP, PLPP3, PLPPR4, PMP22, PNMA8A, PPARD, PRIMA1, PRKCQ-AS1, PROK2, PRRX1, PRTG, PRXL2C, PTER, PTGS2, PTH2R, PTHLH, PTPDC1, PTPRM, PTX3, PURG, PURPL, RAB33A, RALGPS1, RARRES1, RB1, RBBP8, RBM24, RBM38, RGS17, RGS2, RGS7BP, RHBDL3, RHEBL1, RHOU, RNASEL, RNF144A, RNF170, RNF24, RTN1, RYBP, S1PR3, SAP30, SAPCD1, SATB2-AS1, SCAPER, SCLT1, SDR16C5, SEC22A, SELENOI, SEPSECS, SHC4 (PMID 24935251)
- SIMC1, SIPA1L2, SIRT4, SLC12A2-DT, SLC16A14, SLC1A6, SLC22A23, SLC25A24, SLC25A27, SLC25A37, SLC25A43, SLC26A2, SLC2A10, SLC30A5, SLC32A1, SLC4A4, SLC6A15, SMAD6, SMAD9, SNAP91, SNCAIP, SNX10, SNX16, SOCS1, SOX7, SPC25, SPEN, SPRED2, SPRY2, SSH1, SSR1, ST6GAL2, ST6GALNAC5, STARD13, STAT4, STK17B, STX12, SYCP1, SYCP2L, TBC1D12, TBC1D24, TBC1D2B, TBC1D30, TBC1D32, TCAF1, TCFL5, TERF2, TEX19, TGFBR3, THAP10, THNSL1, TIPARP, TM6SF1, TMEM169, TMEM200B, TMEM35A, TMEM37, TOR1AIP2, TPTE2P2, IFT54, TRAP1, TRMT10A, TTC33, TTC39B, UBR5, USP3, USP45, VANGL1, VEGFC, VPS13A, VPS13C, WASF3, WASIR2, WIPF1, WNT16, WNT8A, WSCD1, XK, XKRX, ZFAND4, ZFHX4, ZFHX4-AS1, ZFP90, ZKSCAN1, ZMIZ1, ZMYM5, ZNF117, ZNF140, ZNF239, ZNF284, ZNF311, ZNF385B, ZNF398, ZNF439, ZNF514, ZNF516, ZNF518B, ZNF521, ZNF529, ZNF555, ZNF585A, ZNF610, ZNF791, ZNF818P, ZNF846, ZNF891 (PMID 24935251)
- ABHD12B, ABHD17C, ABTB2, ACSM3, ADCYAP1, ADGRL2, ADORA2B, ADRA2A, ALDH1A3, ALG13, ALPG, AMOTL1, ANGPT2, ANKRD22, APOBEC3B, AQP11, ARHGAP29, ARHGEF19, ARSD, ATP10B, ATP6V0A4, BCAR3, BCHE, BDKRB2, BNC2, BSPRY, BTG3, C5orf63, C8orf34, CALB1, CALB2, CAMK4, CAPSL, CBLC, CCDC140, CCDC169, CCDC172, CCDC71L, CCDC85A, CDH3, CDK6, CELF4, CFAP206, CFAP96, CHGA, CHMP4C, CHODL, CHP2, CHRM3, CLIC5, CLXN, CMPK2, CNMD, CNR1, CPXM2, CREB5, CRH, CRISP3, CRISPLD2, CSH2, CTNNB1, CTSZ, CXCL12, CXCL3, CYP26B1, DAPK1, DCAF12L1, DCC, DDIT4, DEF6, DIRAS2, DMD, DPPA5, DUSP10, DUSP26, EDN3, EFNB2, EGR4, EML5, ENC1, ENPP1, ENPP2, ENSA, EPB41L5, EPHB3, EPS8L2, ERG, ESRG, EZR, SACK1B, FAR2, FAT3, FGF18, FGF4, FGFBP3, FILIP1L, FOS, FOSB, FOXG1, FOXI1, FOXP1, G0S2, GABRP, GATA5, GATA6, GCOM1, GGCT, GGTA1, GHR, GJB6, GLB1L3, GLYATL1, GMFG, GNAS, GRAMD2A, HCRTR2, HEY1, HHIP-AS1, HMCN1, HMX2, HPS3, HPSE, HS3ST5, HTR3A, ICAM4, IDH2, IER3, IFI16, IFITM1, IGSF10, IRX4, ITGB6, KCNAB1, KCNH7, KCNK12, KIAA0040, KLF12, KLF15, KLF6, KLHL41, KYNU, LAMA4, LCK, LDHD, LGR5, LHFPL1, LHX8, LINC00698, LMO7, LOXL1-AS1 (PMID 24383497)
- LPAR5, LPAR6, LRRC4C, LRRTM1, LTBP1, LZTS1, MAGEA4, MAGEB2, MAP2, MAP3K20, MBD2, MCTP2, MIA, MIR205HG, MIR210HG, MPP1, MPZL2, MTUS1, MUSTN1, MYF5, MYO3B, MYRIP, NAAA, NAB1, NAV3, NCKAP5, NEB, NID1, NKAIN2, NLN, NLRP7, NPAS3, NPEPL1, NR3C2, NRP1, NUP62CL, OGDHL, OLFM3, OLFML2B, OPN3, OTOGL, OVOL2, PAK1, PAPPA2, PAX3, PCSK6, PDCD2, PDE4B, PDE7B, PELO, PF4, PGK1, PI4K2B, PID1, PIK3R5, PIWIL4, PKIA, PLAT, PLAU, PLPPR1, PMAIP1, PNLIPRP2, PPARG, PPP1R3C, PPP1R3D, PROM1, PROX1, PRR16, PRRG4, PRTFDC1, RALGAPA2, RARRES2, RASGRP2, RASSF6, RCAN2, RFTN2, RIPPLY3, RORB, SCNN1G, SCRG1, SEMA5A, SERHL2, SEZ6, SGIP1, SGPP1, SH3GL2, SH3YL1, SIK1, SLC18A2, SLC37A1, SLC43A1, SLC6A6, SLC8A3, SLITRK1, SMAD7, SMKR1, SMPX, SMTNL2, SOX8, SOX9, SP140L, SPARCL1, ST7, STAM2, STC1, STEAP3, SULT1C4, SYT7, SYTL5, TAC1, TANC2, TBX3, TCF24, TENT5B, TFPI, TKTL1, TLR3, TMC5, TMCO4, TMEM117, TMEM132D, TMEM40, TMPRSS11E, TMPRSS13, TMPRSS4, TNFRSF11B, TNN, TP63, TRABD2B, TRBC1, TRPC6, UCP1, UNC5C, UTF1, XIRP2, ZDHHC21, ZFP36L2, ZNF252P, ZNF83 (PMID 24383497)
- AFF2, AKR1E2, ALDH3B2, ALDH8A1, AP3M2, APELA, ARAP2, ASAP1-IT1, ASAP1-IT2, ASAP3, BICDL2, BMP2, C2orf80, CAB39L, CACNG8, CALD1, CAPN3, CASP10, CCSER1, CD109, CD24, CD274, CDADC1, CDH5, CEP128, CFAP92, CFDP1, CHST6, CNOT6L, CNTFR-AS1, CNTLN, COA1, COBLL1, COL13A1, CRIPTO, CRYAB, CSPP1, CYGB, CYP26A1, DAAM2, DCDC1, DCN, DGKE, DGKK, DLX1, DNAAF11, DNM2, DOCK4, DPP10-AS1, EEA1, EED, EIF2AK3, EIF3F, ELL3, ELP6, ENDOG, EP300-AS1, ERCC5, ERV9-1, F12, MIMS1, FANCB, FGD3, FHDC1, FMOD, FXYD5, GATA2-AS1, GCHFR, GFRA3, GHET1, GRK3, HOTAIRM1, ICA1, IFI44L, IMPG1, INAFM2, IRS2, ITGA4, JPH2, KCNA2, KCNK5, KCNQ1, KDF1, KIF26B, KLHDC7A, KLHL21, LARP1B, LDLRAP1, LGALS7B, LIMCH1, LIMS3-LOC440895, LINC00458, LINC00491, LINC00645, LINC00662, LINC00900, LINC00942, LINC01088, LINC01208, LINC01933, LMO4, LRRC10B, LRRK2, LSM11, LTAP1, LYZL6, MAGI1, MAP4K4, MATN3, MDGA1, MEGF6, MGST1, MIR17HG, MIR21, MIR503HG, MMP14, MORN3, MPZ, MPZL3, MRRF, MTSS2, MYLK3, MYZAP, N4BP2L2, NCAM2, NDUFC2-KCTD14, OAF, OMA1, OR5E1P, P2RY1, PAK5, PELI1, PGBD4, PHACTR3, PI15, PLEKHG6, PMP2, PNPLA3, PODXL, POMT2, POU3F3, PRDX4, PRKCE, PSMD7, PSPC1, PTEN, PTH1R, PYCARD, QRFPR, RABGAP1L (PMID 26272509)
- RAP1GAP, RAP1GDS1, RBM43, RBPMS, RBPMS2, RFX2, RGL3, RIN2, RLIM, RUNX3, S100A8, SCG2, SEMA3D, SF3B6, SGMS1, SH3GLB2, SH3PXD2A, SLC19A2, SLC24A3, SLC34A2, SLC5A12, SLCO1A2, SLCO1B1, SLN, SMS, SNHG5, SOS1, SPEF2, SPMIP9, SRRM4, ST8SIA1, STARD10, STEAP2, STIMATE-MUSTN1, STT3B, STX17, SVEP1, SYDE2, TAF1D, TBX15, TBX2, TDRD6, TFCP2L1, TGFB1I1, THRB-IT1, TMEM74B, TRBV5-4, TRIM69, TTC39C, VHRT, VMP1, WDSUB1, WFDC21P, XAGE2, ZDHHC8BP, ZFAS1, ZSCAN12 (PMID 26272509)
- ABCC2, ABRAXAS1, ACSL3, ADGRG5, ADM, AGT, AHNAK, ATG5, ATP6V1C2, AVPI1, B3GALT4, BCL2L14, CCL26, CD177, CD55, CEACAM1, CLEC4D, CSF1R, CSF3R, CTAGE4, CYP2S1, DDIT3, DLG2, DMKN, DPPA2, DRAM2, DSP, EIF4E3, ETV5, FILIP1, FOXD2, FRK, FZD5, GAS5, GGTLC1, GSC, GSTO1, HAND1, HORMAD1, IFIH1, IGFBP3, ITGB2, JADE2, KIF13B, LAD1, LMAN1, LY6K, MAN2A1, MLPH, MT1A, MT1B, MUC16, MX1, NDUFC1, NUDT4, NUPR1, PARP12, PHKA1, PIEZO1, PKP3, PLB1, PLEKHF1, POU2F3, PPFIBP2, PRKCZ, PRODH, PSMB9, PTGR2, PTPN11, PTPN6, RAP2C, RCOR1, RPL22, RPL26, RPL34, RPL5, SDC4, SELENOV, SH3D19, SLC35D2, SMCR5, SMOC1, SPMIP5, SUCLA2, SULT1C2, SYT12, TFRC, TPT1P8, TRIM63, UBE2H, USP6, YPEL2, ZNF217, ZNF395 (PMID 23527032)
- ABCA1, ACSL6, AKAP19, ATP13A5, BBLN, BIRC3, C8orf88, CAPS2, CCDC152, CDC14B, CLEC2B, CNTNAP3B, CYP19A1, DDT, DLGAP1-AS1, DPT, DST, DYNLRB2, DZANK1, ECH1, EFHC2, GALNT12, GCM1, GLMP, GOLGA8H, HRK, HSD3B1, HSPB1, HTRA1, ID3, IFITM2, IL10RB-DT, ITGB8, KCNMB2, LHX2, LINC00673, LINC00960, MAP6, MPPE1, MTURN, NBDY, NDUFB10, OSMR, PDE1C, PLD3, POLR2I, PTPN14, RASSF4, RLN2, S100A9, S100P, SCEL, SMIM17, SSTR1, ST7L, SYNDIG1, TAPT1-AS1, TNNI3, TNNT1, TRD, TYR, VSTM2A, WFDC1 (PMID 27188386)
- ABT1, ADPRM, AKAP8L, ANGEL2, BET1, CCDC30, CKMT2, CLEC1A, CPNE5, CRLF3, CTNNA3, CTNNBIP1, DCAF4L2, DPH7, ESRRA, F8, HDX, HOXD-AS2, IFT140, JOSD2, KDM3A, KLF16, LENG1, MAP4K1, MEN1, MIR99AHG, MRPS24, NCBP2AS2, NEK9, NOC3L, PARP11, POLR1C, PPP1R12B, PRKN, RAB32, RNASEH1-DT, SIKE1, NHERF1, SMIM30, TCEAL6, TGDS, TNNC2, ZC4H2, ZDHHC24, ZKSCAN4, ZNF225, ZNF263, ZNF844 (PMID 37505509)
- ACTR6, ALAD, CCDC28A, CDKN1C, CDKN2B, CDKN2D, CFAP20, CRY1, FBXO3, GAPVD1, GFOD1, KIDINS220, MAP1LC3B, MARK4, MAX, MXI1, NFKBIE, NOSIP, NXF1, PLEKHO2, RAB40B, RAP2A, RIMS3, RMC1, SLC31A2, SNN, SNX2, STX6, STXBP1, TAOK3, TBC1D31, TOX4, ZNF277 (PMID 22083351)
- MIR1271, MIR134, MIR182, MIR185, MIR197, MIR2110, MIR212, MIR30A, MIR31, MIR320A, MIR320E, MIR362, MIR378A, MIR378C, MIR4284, MIR4429, MIR485, MIR487A, MIR487B, MIR494, MIR5000, MIR5002, MIR500A, MIR501, MIR502, MIR532, MIR625, MIR92B, MIR935 (PMID 39423997)
- ABCD2, AKT3, ALDH2, APOA5, ARL6IP1, CEL, CREB3L1, CYP27B1, CYP2A6, DGKA, GALK2, GLG1, GOLT1B, HADHB, HYDIN, LIPE, MAPK15, NFATC3, NFATC4, NUDT21, PPP1CC, PRKCG, SLIRP, UGT1A3 (PMID 29501571)
- AKAP10, ARID2, BOD1L1, CARMN, CCDC81, DNAH5, KCNQ1OT1, PIK3C2A, SRGAP2B, SUCNR1, TGFBR1, ZCCHC7 (PMID 26705709)
- APOB, BRWD1, GCLC, HIF1AN, LPIN1, MAPK8, MFSD2A, SCD, SMCO4, SREBF1 (PMID 25716160)
- ARX, BASP1, EMX2, MARCKS, NDN, NNAT, PAX6, SFRP2, UBQLN2, VIM (PMID 24849673)
- AFP, ALB, CYP2C19, CYP2C9, CYP3A4, NR1I2, TAT, UGT1A1 (PMID 25084468)
- EMSY, GALNT4, IKBIP, IVNS1ABP, MIR663AHG, RPL15, SNAPC3, TXNL1 (PMID 25192806)
- ABCB1, CKB, CR2, IFI6, IFIT3, KIF5C, MMP7 (PMID 19949822)
- DEPP1, GDPD3, INHBE, NR0B2, WIPI1 (PMID 17175557)
- ADD3, BCL2L11, GRK4, SLC2A4 (PMID 32623605)
- ACACA, ACLY, FASN (PMID 30003287)
- E2F1, E2F4, E2F6 (PMID 20585447)
- OSGIN1, PHGDH, PLIN2 (PMID 25596134)
- CPT1A, CYP1A1 (PMID 20371285)
- CYP11A1, CYP17A1 (PMID 14576182)
- DPP4, ITGB3 (PMID 26238599)
- EREG, HNF4A (PMID 30008028)
- G6PD, PDK4 (PMID 25399406)
- HOXB9, NEUROG2 (PMID 31711903)
- NANOG, POU5F1 (PMID 22723015)
- AKT1 (PMID 19440698)
- BID (PMID 22814014)
- CASP8 (PMID 21771726)
- CDKN1A (PMID 17653085)
- CYP11B2 (PMID 19566492)
- CYP24A1 (PMID 21115105)
- CYP2E1 (PMID 33007364)
- ESR1 (PMID 19772891)
- FOXA1 (PMID 27089845)
- HES7 (PMID 34742744)
- IL12B (PMID 25091725)
- MAP1LC3A (PMID 38447685)
- NDUFV2 (PMID 19135101)
- SLC1A2 (PMID 19924110)
- SLC5A5 (PMID 16954431)
- SLPI (PMID 32816093)
- SOX1 (PMID 29775723)
- TNFRSF10B (PMID 15964798)
- TP53 (PMID 22580532)
- XPC (PMID 21507255)

The compound affects the expression of mRNA:
- A1BG, A1CF, A2M, A2M-AS1, AACS, AACSP1, AADAT, AAGAB, AAK1, AAMDC, AARS1, AARS2, AASS, ABCA1, ABCA3, ABCA5, ABCA8, ABCB1, ABCB4, ABCB6, ABCB7, ABCC1, ABCC10, ABCC11, ABCC3, ABCC5, ABCD3, ABCF2, ABCG1, ABCG2, ABHD10, ABHD12, ABHD12B, ABHD14A, ABHD15, ABHD16A, ABHD17B, ABHD17C, ABHD2, ABHD3, ABHD5, ABHD6, ABI1, ABL1, ABLIM3, ABR, ABTB3, ACAA1, ACACA, ACACB, ACAD11, ACADVL, ACAT1, ACAT2, ACBD5, ACBD6, ACCS, ACE2, ACER3, ACIN1, ACLY, ACO1, ACOT13, ACOT7, ACOX1, ACOX2, ACP1, ACP3, ACSF2, ACSL1, ACSL3, ACSS2, ACTA2, ACTC1, ACTG2, ACTL7B, ACTMAP, ACTN2, ACTN3, ACTR1A, ACTR3, ACTR8, ACTRT3, ACVR1, ACVR1B, ACVR1C, ACVR2A, ACVR2B, ACY1, ACYP1, ACYP2, ADA, ADA2, ADAM15, ADAM22, ADAM28, ADAMTS1, ADAMTS17, ADAMTS19, ADAMTS2, ADAMTS3, ADAMTS5, ADAMTS6, ADAP2, ADAR, ADARB1, ADAT2, ADCK2, ADCY1, ADCY10P1, ADCY2, ADCY3, ADCY7, ADCY9, ADCYAP1, ADD1, ADD3, ADGRA2, ADGRB2, ADGRD1, ADGRE5, ADGRG2, ADGRG5, ADGRL3, ADGRL4, ADGRV1, ADI1, ADK, ADM, ADNP, ADO, ADORA2A, ADPRH, ADRA2A, ADRB1, ADRB2, ADRM1, ADSL, ADSS1, AEBP1, AEN, AFAP1, AFAP1L1, AFG3L1P, AFG3L2, AFTPH, AGA, AGAP1, AGAP3, AGBL5 (PMID 25979313)
- AGFG1, AGGF1, AGMAT, AGO4, AGPAT2, AGPAT4, AGPAT5, AGPS, AGTPBP1, AGTR1, AGTRAP, AHCYL1, AHNAK2, AHR, AHSA2P, AIF1L, AIG1, AIMP1, AIMP2, AIP, AJAP1, AJUBA, AK1, AK2, AK4, AK7, AK9, AKAIN1, AKAP1, AKAP12, AKAP13, AKAP8, AKAP8L, AKAP9, AKIRIN2, AKR1A1, AKR1B1, AKR1B10, AKR1C2, AKR1C3, AKR1D1, AKT2, ALCAM, ALDH16A1, ALDH1A3, ALDH1B1, ALDH2, ALDH6A1, ALDH9A1, ALDOC, ALG6, ALG8, ALG9, ALKAL2, ALKBH2, ALKBH7, ALPG, ALPK3, ALS2, ALX1, ALYREF, AMACR, AMBN, AMDHD1, AMFR, AMMECR1, AMMECR1L, AMN1, AMOTL2, AMPH, AMT, AMZ2, AMZ2P1, ANAPC10, ANAPC13, ANAPC15, ANAPC16, ANAPC5, ANAPC7, ANG, ANGEL1, ANGEL2, ANGPT1, ANGPT2, ANGPTL1, ANGPTL2, ANGPTL4, ANGPTL6, ANK1, ANK3, ANKDD1A, ANKH, ANKMY2, ANKRA2, ANKRD1, ANKRD10, ANKRD13A, ANKRD13B, ANKRD16, ANKRD27, ANKRD30BL, ANKRD33B, ANKRD35, ANKRD45, ANKRD46, ANKRD50, ANKRD52, ANKRD53, ANKRD54, ANKRD6, ANKRD9, ANO1, ANO3, ANO5, ANO6, ANP32B, ANP32E, ANPEP, ANTKMT, ANXA1, ANXA11, ANXA2, ANXA3, ANXA5, ANXA6, ANXA9, AP1G1, AP1G2, AP1S1, AP1S3, AP2B1, AP2S1, AP3B1, AP3D1, AP4E1, AP4M1, AP4S1, AP5M1, AP5S1, AP5Z1, APBA1, APBA2, APBB2, APC, APCDD1, APCDD1L, APELA, APEX1, APLP1, APLP2 (PMID 25979313)
- APMAP, APOA1, APOBEC3B, APOBEC3C, APOBEC3G, APOC1, APOC3, APOE, APOLD1, APOO, APPL1, AQP1, AQR, ARB2A, ARF3, ARF4, ARFGAP3, ARFGEF1, ARG2, ARHGAP1, ARHGAP12, ARHGAP15, ARHGAP18, ARHGAP19, ARHGAP22, ARHGAP24, ARHGAP26, ARHGAP28, ARHGAP36, ARHGAP42, ARHGAP45, ARHGAP5, ARHGDIA, ARHGEF10L, ARHGEF19, ARHGEF2, ARHGEF25, ARHGEF26, ARHGEF4, ARHGEF40, ARHGEF7, ARID1B, ARID2, ARID4B, ARID5B, ARIH1, ARIH2, ARK2N, ARL13B, ARL2BP, ARL4C, ARL4D, ARL6IP1, ARL6IP5, ARL8B, ARL9, ARLN, ARMC6, ARMC8, ARMCX1, ARMCX2, ARMCX5, ARNT, ARNT2, ARRDC3, ARRDC4, ARSB, ARSD, ARSL, ART3, ART5, ARV1, ARX, AS3MT, ASAH1, ASB1, ASB3, ASB8, ASB9, ASCC2, ASF1A, ASH1L, ASH2L, ASIC1, ASNS, ASPH, ASPHD1, ASPHD2, ASRGL1, ASTN1, ASTN2, ASXL1, ASXL3, ATAD1, ATAD2B, ATAD3A, ATCAY, ATF1, ATF3, ATF5, ATF6, ATG10, ATG101, ATG2B, ATG3, ATG4A, ATIC, ATL2, ATL3, ATMIN, ATOX1, ATP10A, ATP10D, ATP11C, ATP1A1, ATP1B1, ATP1B2, ATP1B3, ATP23, ATP2A2, ATP2A3, ATP2B1, ATP2B1-AS1, ATP2B2, ATP2B4, ATP5F1E, ATP5IF1, ATP5MC1, ATP5MC2, ATP5MC3, ATP5ME, ATP5MG, ATP5PB, ATP5PO, ATP6AP2, ATP6V0A2, ATP6V0B, ATP6V0C, ATP6V0D1, ATP6V0D2, ATP6V0E1, ATP6V0E2, ATP6V0E2-AS1, ATP6V1A, ATP6V1C1, ATP6V1D, ATP6V1E2, ATP6V1G2, ATP6V1H, ATP8A1 (PMID 25979313)
- ATP8A2, ATP8B1, ATP8B2, ATP8B3, ATP9A, ATPAF1, ATPSCKMT, ATRN, ATRNL1, ATXN1, ATXN1L, ATXN2, ATXN7L2, AUNIP, AUTS2, AVEN, AVL9, AXIN1, AXIN2, AZIN1, B2M, B3GALNT1, B3GALT2, B3GALT4, B3GALT6, B3GLCT, B3GNT2, B3GNT5, B3GNT7, B4GALNT1, B4GALT2, B4GALT4, B4GAT1, B9D1, BAALC, BABAM2, BACC1, BACE1, BACE2, BACH2, BAG1, BAG2, BAG3, BAIAP2L1, BAIAP3, BAMBI, BANP, BARD1, BASP1, BATF3, BAZ2B, BBIP1, BBLN, BBS2, BBS7, BBS9, BBX, BCAM, BCAP29, BCAS2, BCAS3, BCAS4, BCDIN3D, BCHE, BCKDHA, BCKDHB, BCKDK, BCL11B, BCL2L12, BCL2L2, BCL6B, BCL7A, BCL7B, BCL9L, BCLAF1, BDH1, BDH2, BDNF, BECN1, BEND3, BEND4, BEND5, BEND6, BEST4, BET1L, BEX1, BEX2, BEX3, BEX4, BEX5, BFSP1, BGLAP, BHLHE22, BHLHE40, BHMT, BICD1, BICD2, BID, BIK, BIN1, BIRC3, BIRC5, BIVM, BKGD, BLMH, BLTP2, BLTP3A, BLTP3B, BLVRA, BLVRB, BMAL1, BMERB1, BMP2, BMP2K, BMP7, BMPR1A, BMPR1B, BMS1, BNC1, BNIP1, BNIP2, BNIP3, BNIPL, BOD1, BOK, BOLA3, BOLA3-DT, BORCS7, BORCS8, BPGM, BPHL, BPNT2, BPTF, BRAP, BRCA2, BRD1, BRD10, BRD3, BRD3OS, BRF2, BRI3, BRINP1, BRIP1, BRMS1, BRMS1L, BRPF3, BSCL2, BSDC1, BSG, BST2 (PMID 25979313)
- BTBD10, BTBD3, BTD, BTG1, BTG3, BTN2A1, BTN2A2, BTN3A2, BTRC, BUD13, BZW2, C10orf88, C10orf95-AS1, C11orf24, C11orf58, C11orf68, C11orf87, C11orf96, C12orf56, C12orf57, C12orf60, C12orf75, C12orf76, C14orf132, C14orf39, C15orf40, C16orf89, C17orf58, C19orf12, C19orf25, C19orf53, C1GALT1, C1orf115, C1orf116, C1orf174, C1orf226, C1orf50, C1orf52, C1orf53, C1orf54, C1orf56, C1QBP, C1QL1, C1QTNF2, C1QTNF4, C1R, C1RL, C1S, C22orf39, C2CD2, TSLIG2, C2orf68, C2orf72, C2orf80, C3, MISO1, C3orf52, C3orf70, C4orf33, C5orf24, C5orf58, C6orf132, C6orf136, C6orf47, C6orf52, C6orf62, C6orf89, C7orf25, C8orf33, C8orf34, C8orf48, C8orf58, C8orf82, C8orf88, C9orf40, CA11, CA14, CA2, CA3, CA4, CA8, CAB39L, CABP7, CABYR, CACNA1A, CACNA1B, CACNA1E, CACNA2D3, CACNB3, CACNB4, CACYBP, CADM1, CADM2, CADM3, CALB1, CALCOCO2, CALHM2, CALHM5, CALM1, CALM3, CALML4, CALN1, CALU, CALY, CAMK1D, CAMK2G, CAMK2N1, CAMK2N2, CAMKMT, CAMLG, CAMSAP1, CAMSAP2, CAMTA1, CAND2, CANX, CAP1, CAP2, CAPG, CAPN1, CAPN12, CAPN2, CAPN5, CAPN6, CAPN8, CAPN9, CAPNS1, CAPRIN1, CAPZA2, CARD10, CARD16, CARD19, CARD8, CARS1, CASC3, CASD1, CASKIN2, CASP2, CASP3, CASP7, CASP8, CASP9, CAST, CASTOR1, CASTOR3P, CAV1, CAVIN1, CAVIN3, CBFA2T2, CBFA2T3, CBFB (PMID 25979313)
- CBLB, CBLL1, CBLN1, CBLN2, CBR1, CBR3, CBR4, CBX3, CBX4, CBX7, CBY1, CC2D2A, CCBE1, CCDC102A, CCDC107, CCDC121, CCDC127, CCDC138, CCDC140, CCDC148, CCDC149, CCDC15, CCDC150, CCDC167, CCDC172, CCDC174, CCDC181, CCDC184, CCDC22, CCDC25, CCDC28A, CCDC3, CCDC43, CCDC47, CCDC59, CCDC6, CCDC69, CCDC71L, CCDC80, CCDC85A, CCDC86, CCDC88C, CCDC91, CCDC92, CCDC97, CCHCR1, CCK, CCKBR, CCL2, CCM2L, CCN1, CCN2, CCNA1, CCNB1, CCNB1IP1, CCNB2, CCNB3, CCND2, CCNDBP1, CCNE1, CCNE2, CCNG1, CCNG2, CCNH, CCNI, CCNJ, CCNJL, CCNL1, CCNL2, CCNO, CCNT2, CCNY, CCNYL1, CCPG1, CCR7, CCS, CCT4, CCT5, CD19, CD200, CD24, CD302, CD40, CD46, CD55, CD58, CD70, CD74, CD79B, CD82, CD83, CD9, CD93, CDADC1, CDC14A, CDC14B, CDC16, CDC20, CDC25B, CDC25C, CDC37, CDC42EP3, CDC42EP4, CDC42EP5, CDC42SE1, CDC7, CDCA4, CDCA7, CDCA7L, CDH10, CDH13, CDH19, CDH22, CDH24, CDH3, CDH4, CDH6, CDH7, CDIN1, CDK12, CDK14, CDK17, CDK2, CDK2AP1, CDK2AP2, CDK3, CDK5, CDK7, CDKL2, CDKL3, CDKN1A, CDKN1B, CDKN1C, CDKN2A, CDKN2AIP, CDKN2C, CDKN3, CDON, CDS1, CDS2, CDV3, CDX1, CDYL, CEBPG, CELF1, CELF2, CELF4, CELF5, CELF6, CELSR1 (PMID 25979313)

Compound: Valproic Acid (MeSH D014635)
